Pathway: GMP biosynthesis
Organism: Yersinia enterocolitica serotype O:8 / biotype 1B (strain NCTC 13174 / 8081)

Class: Purine metabolism

Sub-pathway: GMP from XMP (L-Gln route)
Step 1 of 1: GMP synthase [glutamine-hydrolyzing], gene guaA (YE1082), UniProt A1JKT2, EC 6.3.5.2
  XMP + L-glutamine + ATP + H2O = GMP + L-glutamate + AMP + diphosphate + 2 H(+) [RHEA:11680]
  Function: Catalyzes the synthesis of GMP from XMP.
  Evidence for the pathway: by sequence model
